Enzyme: non-stereospecific dipeptidase
EC 3.4.13.17
Class: Hydrolases > Acting on peptide bonds (peptidases) > Dipeptidases
Also called: peptidyl-D-amino acid hydrolase; D-(or L-)aminoacyl-dipeptidase

Reaction
  Hydrolysis of dipeptides containing either D- or L-amino acids or both

Comment
  A digestive enzyme of cephalopods

History
  EC 3.4.13.17 created 1990

References
  D'Aniello A and Strazzullo L. Peptidyl-D-amino acid hydrolase from Loligo vulgaris Lam. Purification and characterization. J Biol Chem 259:4237-43 (1984) PMID:6444201
